Published model iPP668: Histidine metabolism
Organism: an organism that the file does not name
11 reactions.
The model file names no subsystems; reactions are grouped by the subsystem or pathway that their identifiers have in BiGG, VMH, KEGG or MetaCyc, so a group may be only a fragment of its pathway.

1. Allantoate amidinohydrolase  reversible (ALLTAHr), EC 3.5.3.4
   alltt + h2o <=> urdglyc + urea  (cytoplasm)

2. Imidazole-glycerol-3-phosphate synthase (IG3PS), EC 2.4.2.-, 4.1.3.-, 4.3.2.
   gln-L + prlp => aicar + eig3p + glu-L + h  (cytoplasm)

3. Imidazoleglycerol-phosphate dehydratase (IGPDH), EC 4.2.1.19
   eig3p => h2o + imacp  (cytoplasm)

4. Histidinol-phosphate transaminase (HSTPT), EC 2.6.1.9
   glu-L + imacp => akg + hisp  (cytoplasm)

5. Histidinol-phosphatase (HISTP), EC 3.1.3.15
   h2o + hisp => histd + pi  (cytoplasm)

6. Histidinol dehydrogenase (HISTD), EC 1.1.1.23
   h2o + histd + 2 nad => 3 h + his-L + 2 nadh  (cytoplasm)

7. HnRNP arginine N methyltransferase (ARMT), EC 2.1.1.-
   amet + his-L => NPmehis + ahcys + h  (cytoplasm)

8. Phosphoribosylpyrophosphate synthetase (PRPPS), EC 2.7.6.1
   atp + r5p <=> amp + h + prpp  (cytoplasm)

9. ATP phosphoribosyltransferase (ATPPRT), EC 2.4.2.17
   atp + prpp => ppi + prbatp  (cytoplasm)

10. Phosphoribosyl-ATP pyrophosphatase (PRATPP), EC 3.6.1.31
   h2o + prbatp => h + ppi + prbamp  (cytoplasm)

11. Phosphoribosyl-AMP cyclohydrolase (PRAMPC), EC 3.5.4.19
   h2o + prbamp => prfp  (cytoplasm)